Estradiol
Cyprinodon variegatus, Comparative Toxicogenomics Database, MeSH D004958

Estradiol results in decreased expression of mRNA:
- RPS26, TF (PMID 11254367)

Estradiol results in increased expression of mRNA:
- ZP2, ZP3 (PMID 11254367)
